Translation initiation complex formation

Organism: Homo sapiens
Source: Reactome R-HSA-72649

The translation initiation complex forms when the 43S complex binds the mRNA that is associated with eIF4F, eIF4B and eIF4H. eIF4G in the eIF4F complex can directly contact eIF3 in the 43S complex. eIF1A is necessary for the formation of this complex.
PMID: 592399, 6853548, 641056, 9732867

Parent pathway: Activation of the mRNA upon binding of the cap-binding complex and eIFs, and subsequent binding to 43S

Steps (the source gives no order; links and order are inferred where one step's product is used by another):

Step 1: Formation of translation initiation complexes yielding circularized Ceruloplasmin mRNA in a 'closed-loop' conformation
Reaction: PABPC1 + Ceruloplasmin mRNA:eIF4F:eIF4B:eIF4H + 43S complex + EIF1AX -> 43S: Ceruloplasmin mRNA:eIF4F:eIF4B:eIF4H:PABP + EIF1AX
Location: cytosol
The precise order of events leading to the circularization of poly (A) mRNA during translation initiation is unknown. Here the association of PABP with the poly (A) mRNA and the association of PABP with eIF4F are represented as occuring simultaneously after formation of the initiation complex. However, it is also possible that these interactions occur during the formation of the translation initiation complex. The binding of eIF4F to the cap and binding of PABP to the poly (A) tail, for example, may occur at the same time. In fact, the eIF4G-PABP interaction helps eIF4F to bind tighter to the cap (Borman et al. 2000.) In addition, eIF4B and eIF4H bind more transiently to the mRNA and may not be part of an initial complex in which PABP has not yet touched eIF4G.
Where:
  Ceruloplasmin mRNA:eIF4F:eIF4B:eIF4H = complex of eIF4H, Ceruloplasmin mRNA (M13699), eIF4B, eIF4F
  eIF4F = complex of eIF4A subunits complex, EIF4G1, eIF4E
  eIF4A subunits complex = complex of EIF4A1, EIF4A2
  43S complex = complex of 40S ribosomal complex, eIF3 subunits complex, EIF1AX, ternary complex
  40S ribosomal complex = complex of RPS13, RPS14, RPS7, RPS3, RPS20, RPS29, RPS18, RPS26, RPS19, RPS8, RPS12, RPS27A(77-156), RPS15A, RPS21, RPS28, FAU, RPS24, RPS6, RPS25, RPS4X,RPS4Y1,RPS4Y2, RPS9, RPS23, RPS5, RPS17, RPS16, RPS3A, RPS27,RPS27L, 18S rRNA (X03205), RPS15, RPSA, RPS11, RPS10, RPS2(1-293)
  RPS4X,RPS4Y1,RPS4Y2 = any of RPS4X, RPS4Y1, RPS4Y2
  RPS27,RPS27L = any of RPS27, RPS27L
  eIF3 subunits complex = complex of EIF3J, eIF3m, eIF3c, EIF3H, EIF3D, EIF3A, EIF3G, EIF3I, eIF3k, eIF3e, eIF3l, EIF3B, EIF3F
  ternary complex = complex of Met-tRNAi, eIF2:GTP
  eIF2:GTP = complex of GTP, MP
  MP = complex of EIF2S3, EIF2S2, EIF2S1
  43S: Ceruloplasmin mRNA:eIF4F:eIF4B:eIF4H:PABP = complex of eIF4H, PABPC1, Ceruloplasmin mRNA (M13699), 43S complex, eIF4B, eIF4F
PMID: 11058101, 9857202
Follows, from another pathway: Cap-bound mRNA is activated by helicases (in Activation of the mRNA upon binding of the cap-binding complex and eIFs, and subsequent binding to 43S)
Next: step 2
Leads on, in another pathway, to: Association of phospho-L13a with GAIT element of Ceruloplasmin mRNA (in L13a-mediated translational silencing of Ceruloplasmin expression)

Step 2: Formation of translation initiation complexes containing mRNA that does not circularize
Reaction: mRNA:eIF4F:eIF4B:eIF4H + 43S complex + EIF1AX -> 43S:mRNA:eIF4F:eIF4B:eIF4H + EIF1AX
Location: cytosol
The translation initiation complex forms when the 43S complex binds the mRNA that is associated with eIF4F, eIF4B and eIF4H. eIF4G in the eIF4F complex can directly contact eIF3 in the 43S complex. eIF1A is necessary for the formation of this complex.
Where:
  mRNA:eIF4F:eIF4B:eIF4H = complex of eIF4H, messenger RNA, eIF4B, eIF4F
  43S:mRNA:eIF4F:eIF4B:eIF4H = complex of eIF4H, messenger RNA, 43S complex, eIF4B, eIF4F
PMID: 592399, 6853548, 641056, 9732867
Follows, from another pathway: Cap-bound mRNA is activated by helicases (in Activation of the mRNA upon binding of the cap-binding complex and eIFs, and subsequent binding to 43S)
Next: step 1
Leads on, in another pathway, to: Ribosomal scanning (in Ribosomal scanning and start codon recognition)

Members (61): EIF1AX, EIF2S1, EIF2S2, EIF2S3, EIF3A, EIF3B, EIF3C, EIF3D, EIF3E, EIF3F, EIF3G, EIF3H, EIF3I, EIF3J, EIF3K, EIF3L, EIF3M, EIF4A1, EIF4A2, EIF4B, EIF4E, EIF4G1, EIF4H, FAU, M13699, PABPC1, RPS10, RPS11, RPS12, RPS13, RPS14, RPS15, RPS15A, RPS16, RPS17, RPS18, RPS19, RPS2, RPS20, RPS21, RPS23, RPS24, RPS25, RPS26, RPS27, RPS27A, RPS27L, RPS28, RPS29, RPS3, RPS3A, RPS4X, RPS4Y1, RPS4Y2, RPS5, RPS6, RPS7, RPS8, RPS9, RPSA, X03205